MNXR162501: reaction in the MetaNetX namespace

Reaction: FADH2 (MNXM1105762) + 2 H(+) (MNXM1) + 4-methyl-trans-2-pentenoyl-CoA (MNXM744500) = FAD (MNXM1364149) + 4-methyl-pentanoyl-CoA (MNXM744501)
Mass and charge balanced.
Compounds:
- FADH2 (MNXM1105762; chebi:58307), C27H33N9O15P2, charge -2, SMILES CC1=CC2=C(C=C1C)N(C[C@H](O)[C@H](O)[C@H](O)COP(=O)([O-])OP(=O)([O-])OC[C@H]1O[C@@H](N3C=NC4=C3N=CN=C4N)[C@H](O)[C@@H]1O)C1=C(N2)C(=O)NC(=O)N1
- H(+) (MNXM1; mnx:PROTON), H, charge 1, SMILES [H+]
- 4-methyl-trans-2-pentenoyl-CoA (MNXM744500; vmhM:CE4807), C27H40N7O17P3S, charge -4, SMILES CC(C)/C=C/C(=O)SCCN=C([O-])CCN=C([O-])[C@@H](O)C(C)(C)COP(=O)(O)OP(=O)(O)OC[C@@H]1O[C@H](N2C=NC3=C(N)N=CN=C32)[C@@H](O)[C@H]1OP(=O)([O-])[O-]
- FAD (MNXM1364149; chebi:57692), C27H33N9O15P2, charge 0, SMILES CC1=CC2=C(C=C1C)N(C[C@H](O)[C@H](O)[C@H](O)COP(=O)(O)OP(=O)(O)OC[C@H]1O[C@@H](N3C=NC4=C3N=CN=C4N)[C@H](O)[C@@H]1O)C1=NC(=O)NC(=O)C1=N2
- 4-methyl-pentanoyl-CoA (MNXM744501; vmhM:CE4808), C27H42N7O17P3S, charge -4, SMILES CC(C)CCC(=O)SCCN=C([O-])CCN=C([O-])[C@@H](O)C(C)(C)COP(=O)(O)OP(=O)(O)OC[C@@H]1O[C@H](N2C=NC3=C(N)N=CN=C32)[C@@H](O)[C@H]1OP(=O)([O-])[O-]

The same reaction in each source database:
- BiGG RE3186M: Flavin adenine dinucleotide reduced + 4-Methyl-Trans-2-Pentenoyl Coenzyme A = Flavin adenine dinucleotide oxidized + 4-Methyl-Pentanoyl Coenzyme A
- VMH RE3186M: Flavin adenine dinucleotide oxidized + 4-methyl-pentanoyl-CoA => Flavin adenine dinucleotide reduced + 4-methyl-trans-2-pentenoyl-CoA
